GHRHR (growth hormone releasing hormone receptor)
Signalling relations curated in SPIKE. Organism: Homo sapiens.

- Member of: SECRETIN receptors (family)